Relations of Homo sapiens DYNLT3 in Comparative Toxicogenomics Database, through Pathway Commons
Pathway Commons computed the links between genes from records about chemicals. Many just mean that two genes share a chemical or a treatment in the cited papers.

DYNLT3 has its expression controlled by EGF [PMID 24758408]; INS [PMID 28628672]; NOG [PMID 27188386].
DYNLT3 has its state changed by ALDH2 [PMID 20043646, 25263579]; APP [PMID 17964426, 20043646]; BGN [PMID 20043646, 35234341]; CP [PMID 12572680, 20043646]; OTUB1 [PMID 20043646, 35234341]; SLC7A11 [PMID 20043646, 35234341].
DYNLT3 is affected by 17beta-estradiol [PMID 12844343, 24758408, 31614463]; 3-isobutyl-1-methyl-7H-xanthine [PMID 28628672]; 4,4'-sulfonyldiphenol [PMID 28628672]; 4-hydroxynon-2-enal; CGP 52608 [PMID 28238834]; Lactic Acid [PMID 30851411]; Resveratrol [PMID 19167446, 26667767]; alpha phellandrene [PMID 25075043]; antimycin A [PMID 33512557]; benzo[a]pyrene [PMID 27901495]; bis(2-ethylhexyl) phthalate [PMID 31163220]; butanal [PMID 26079696]; carbamazepine [PMID 25979313]; cisplatin [PMID 27594783]; coumestrol [PMID 19167446]; dexamethasone [PMID 28628672]; dicrotophos [PMID 28302478]; disodium selenite [PMID 18175754]; dorsomorphin [PMID 27188386]; indometacin [PMID 28628672]; ivermectin [PMID 32959892]; kojic acid [PMID 16595896]; lipopolysaccharide [PMID 26667767]; phenylmercury acetate [PMID 26272509, 27188386]; potassium chromate [PMID 22714537].
DYNLT3 is affected by quercetin [PMID 21632981]; rotenone [PMID 33512557]; silicon dioxide [PMID 34973136]; trichostatin A [PMID 28542535].
DYNLT3 is in a complex with RORA.